Organism: Synechococcus sp. (strain CC9311)

Sub-pathway: (R)-pantoate from 3-methyl-2-oxobutanoate
Step 1 of 2: 3-methyl-2-oxobutanoate hydroxymethyltransferase, gene panB (sync_0730), UniProt Q0IC75, EC 2.1.2.11
  (6R)-5,10-methylene-5,6,7,8-tetrahydrofolate + 3-methyl-2-oxobutanoate + H2O = 2-dehydropantoate + (6S)-5,6,7,8-tetrahydrofolate [RHEA:11824]
  Cofactors: Mg(2+)
  Location: Cytoplasm
  Evidence for the pathway: by sequence model

Sub-pathway: (R)-pantothenate from (R)-pantoate and beta-alanine
Step 1 of 1: Bifunctional pantoate ligase/cytidylate kinase, gene panC/cmk (sync_0483), UniProt Q0ICW2, EC 6.3.2.1, 2.7.4.25
  (R)-pantoate + beta-alanine + ATP = (R)-pantothenate + AMP + diphosphate + H(+) [RHEA:10912]
  CMP + ATP = CDP + ADP [RHEA:11600]
  dCMP + ATP = dCDP + ADP [RHEA:25094]
  Location: Cytoplasm
  Function: Catalyzes the condensation of pantoate with beta-alanine in an ATP-dependent reaction via a pantoyl-adenylate intermediate.
  Function: Catalyzes the transfer of a phosphate group from ATP to either CMP or dCMP to form CDP or dCDP and ADP, respectively.
  Evidence for the pathway: by sequence model

Pathway: (R)-pantothenate biosynthesis (cofactor biosynthesis) in Synechococcus sp. (strain CC9311).
